Organism: Bos taurus
Type: enzyme
General function: Inorganic ion transport and metabolism

Associated metabolites
NADPH; FAD

Protein: FMO5 protein (gene FMO5, UniProt A6QLN7, BMDBP02114)